MetaCyc pathway: L-methionine salvage cycle I (bacteria and plants)

11 reactions in ModelSEED biochemistry, ordered through shared intermediates.

1. rxn00127 | S-adenosyl-L-methionine carboxy-lyase [(5-deoxy-5-adenosyl)(3-aminopropyl)methylsulfonium-forming] | S-Adenosyl-L-methionine + H+ => CO2 + S-Adenosylmethioninamine | EC 4.1.1.50
2. rxn01406 | S-adenosylmethioninamine:putrescine 3-aminopropyltransferase | Putrescine + S-Adenosylmethioninamine => H+ + 5-Methylthioadenosine + Spermidine | EC 2.5.1.16
3. rxn01021 | Methylthioadenosine methylthioribohydrolase | H2O + 5-Methylthioadenosine <=> Adenine + 5-Methylthio-D-ribose | EC 3.2.2.16, 3.2.2.9; dG'0 -0.5 +/- 0.6 kcal/mol (eQuilibrator)
4. rxn02894 | ATP:S5-methyl-5-thio-D-ribose 1-phosphotransferase | ATP + 5-Methylthio-D-ribose <=> ADP + H+ + methylthioribose-1-phosphate | EC 2.7.1.100; dG'0 -1.9 +/- 0.6 kcal/mol (eQuilibrator)
5. rxn03057 | 5-Methylthio-5-deoxy-D-ribose-1-phosphate ketol-isomerase | methylthioribose-1-phosphate <=> methylthioribulose-1-phosphate | EC 5.3.1.23; dG'0 -0.8 +/- 0.6 kcal/mol (eQuilibrator)
6. rxn05104 | S-methyl-5-thio-D-ribulose-1-phosphate hydro-lyase | methylthioribulose-1-phosphate => H2O + 2,3-diketo5-methylthio-1-phosphopentane | EC 4.2.1.109; dG'0 -8.6 +/- 0.3 kcal/mol (eQuilibrator)
7. rxn05105 | 2,3-diketo-5-methylthiopentyl-1-phosphate keto---enol-isomerase | 2,3-diketo5-methylthio-1-phosphopentane <=> 2-Hydroxy-3-keto-5-methylthiopentenyl-1-phosphate | EC 3.1.3.77, 5.3.2.5; dG'0 3.6 +/- 0.2 kcal/mol (eQuilibrator)
8. rxn05106 | 2-hydroxy-5-(methylthio)-3-oxopent-1-enyl phosphate phosphohydrolase | H2O + 2-Hydroxy-3-keto-5-methylthiopentenyl-1-phosphate => Phosphate + 1,2-dihydroxy-3-keto-5-methylthiopentene | EC 3.1.3.77, 3.1.3.87; dG'0 -8.0 +/- 0.5 kcal/mol (eQuilibrator)
9. rxn05092 | 1,2-dihydroxy-5-(methylthio)pent-1-en-3-one:oxygen oxidoreductase (formate-forming) | O2 + 1,2-dihydroxy-3-keto-5-methylthiopentene => Formate + 2 H+ + 4-methylthio 2-oxobutyrate | EC 1.13.11.54
10. rxn41389 | unnamed reaction | L-Glutamine + 4-methylthio 2-oxobutyrate <=> L-Methionine + 2-Oxoglutaramate | EC 2.6.1.ag; dG'0 -0.7 +/- 0.8 kcal/mol (eQuilibrator)
11. rxn00126 | ATP:L-methionine S-adenosyltransferase | H2O + ATP + L-Methionine => Phosphate + PPi + S-Adenosyl-L-methionine | EC 2.5.1.6

Classes: L-methionine Salvage; L-methionine Biosynthesis; Proteinogenic Amino Acid Biosynthesis; Amino Acid Biosynthesis

Contains: S-adenosyl-L-methionine biosynthesis; S-methyl-5'-thioadenosine degradation I; S-methyl-5'-thioadenosine degradation IV; S-methyl-5-thio-α-D-ribose 1-phosphate degradation I; spermidine biosynthesis I